Levopimaradiene (cpd08677) in ModelSEED biochemistry

formula C20H32, charge 0, mass 272.0; SMILES CC(C)C1=CC[C@H]2C(=C1)CC[C@H]1C(C)(C)CCC[C@]21C; InChIKey ASPVQUYRFYUDSC-CMKODMSKSA-N

Synonyms: ent-abieta-8(14),12-diene; Abieta-8(14),12-diene; abieta-8(14),12-diene

KEGG C11879; MetaCyc CPD-8695; ChEBI 29616

Formed in:
- Copalyl diphosphate => PPi + Levopimaradiene (rxn04176, EC 4.2.3.-, 4.2.3.32)
- Copalyl diphosphate => PPi + Levopimaradiene (rxn39683, EC 4.2.3.32)
Consumed in:
- Levopimaradiene => Levopimarinol (rxn04225, EC 1.14.13.-)
- NADPH + O2 + H+ + Levopimaradiene => H2O + NADP + levopimaradienol (rxn24972, EC 1.14.13.-)